zomepirac
Mus musculus, Comparative Toxicogenomics Database, MeSH C020549

Zomepirac results in decreased activity of protein:
- Glo1 (PMID 17243824)

Zomepirac binds to protein:
- Ptgdr2 (PMID 15563582)

Interactions in context:
- [zomepirac co-treated with Buthionine Sulfoximine co-treated with tri-o-cresyl phosphate] results in increased expression of ICAM1 mRNA (PMID 29154782)
- LY6G protein affects the reaction [[zomepirac co-treated with Buthionine Sulfoximine co-treated with tri-o-cresyl phosphate] results in increased expression of IL1A mRNA] (PMID 29154782)
- [zomepirac co-treated with Buthionine Sulfoximine co-treated with tri-o-cresyl phosphate] results in increased expression of IL1A mRNA (PMID 29154782)
- LY6G protein affects the reaction [[zomepirac co-treated with Buthionine Sulfoximine co-treated with tri-o-cresyl phosphate] results in increased expression of LCN2 mRNA] (PMID 29154782)
- [zomepirac co-treated with Buthionine Sulfoximine co-treated with tri-o-cresyl phosphate] results in increased expression of LCN2 mRNA (PMID 29154782)
- zomepirac inhibits the reaction [Prostaglandin D2 binds to PTGDR2 protein] (PMID 15563582)
- [zomepirac co-treated with Buthionine Sulfoximine co-treated with tri-o-cresyl phosphate] results in increased expression of S100A9 mRNA (PMID 29154782)

Effects on cell and tissue processes:
- [zomepirac co-treated with Buthionine Sulfoximine co-treated with tri-o-cresyl phosphate] results in decreased adult locomotory behavior (PMID 29154782)
- [zomepirac co-treated with Buthionine Sulfoximine co-treated with tri-o-cresyl phosphate] affects monocyte homeostasis, in Blood (PMID 29154782)
- LY6G protein affects the reaction [[zomepirac co-treated with Buthionine Sulfoximine co-treated with tri-o-cresyl phosphate] affects neutrophil homeostasis], in Blood (PMID 29154782)
- [zomepirac co-treated with Buthionine Sulfoximine co-treated with tri-o-cresyl phosphate] affects neutrophil homeostasis, in Blood (PMID 29154782)
- LY6G protein affects the reaction [[zomepirac co-treated with Buthionine Sulfoximine co-treated with tri-o-cresyl phosphate] results in increased neutrophil migration], in Kidney (PMID 29154782)
- [zomepirac co-treated with Buthionine Sulfoximine co-treated with tri-o-cresyl phosphate] results in increased neutrophil migration, in Kidney (PMID 29154782)
- LY6G protein affects the reaction [[zomepirac co-treated with Buthionine Sulfoximine co-treated with tri-o-cresyl phosphate] results in increased vacuole organization], in Kidney Tubules, Proximal (PMID 29154782)
- [zomepirac co-treated with Buthionine Sulfoximine co-treated with tri-o-cresyl phosphate] results in increased vacuole organization, in Kidney Tubules, Proximal (PMID 29154782)
